ModelSEED biochemistry: EC 2.7.-

1 reactions.

rxn06999 (rxn06999): Phosphatidylethanolamine <=> 1,2-Diacyl-sn-glycerol. EC 2.7.-.-; not balanced as written (MI:C:-2/H:-6/N:-1/O:-3/P:-1)